Pathway figure: T cell receptor signaling pathways in eosinophilic asthma
Paper: Peripheral whole blood lncRNA expression analysis in patients with eosinophilic asthma. Yu-Jin Zhu, et al. Medicine (Baltimore). 2018 Feb;97(8):e9817. PMC5842023, F8
Text mining of the figure suggests these Homo sapiens genes: LCK, CD48, CBL, FYN, LAT, ITK, CDK4, BCL10, CD2, GRB2, ZAP70, DAO, CD28

Caption: Kyoto Encyclopedia of Genes and Genomes (KEGG) pathway analysis of T cell receptor signaling pathways in EA. EA = eosinophilic asthma, KEGG = Kyoto Encyclopedia of Genes and Genomes.
